Reaction: 2 5'-deoxyadenosine (MNXM1103313) + 12-ethyl-71-hydroxy-8-isobutylbacteriochlorophyllide c (MNXM163640) + 2 L-methionine (MNXM738804) = 2 S-adenosyl-L-methionine (MNXM1363767) + 12-ethyl-8-isobutylbacteriochlorophyllide c (MNXM163642) + H2O (WATER)
Not balanced or not checked.

The same reaction in each source database:
- MetaCyc: 2 S-adenosyl-L-methionine + 12-ethyl-8-isobutylbacteriochlorophyllide c + H2O => 12-ethyl-8-isobutylbacteriochlorophyllide e + 2 5'-deoxyadenosine + 2 L-methionine + 2 H+

Names: bacteriochlorophyllide c C-7(1)-hydroxylase
EC numbers: 1.17.98.2 (bacteriochlorophyllide c C-7(1)-hydroxylase)
Source identifiers: MetaCyc RXN-18417
MetaNetX MNXR163928
